L-leucine biosynthesis in Neisseria meningitidis serogroup C (strain 053442)

Class: Amino-acid biosynthesis

Sub-pathway: L-leucine from 3-methyl-2-oxobutanoate
Step 2 of 4: 3-isopropylmalate dehydratase large subunit, gene leuC (NMCC_1159), UniProt A9LZF7, EC 4.2.1.33
  (2R,3S)-3-isopropylmalate = (2S)-2-isopropylmalate [RHEA:32287]
  Cofactors: [4Fe-4S] cluster
  Function: Catalyzes the isomerization between 2-isopropylmalate and 3-isopropylmalate, via the formation of 2-isopropylmaleate.
  Evidence for the pathway: by sequence model
Step 2 of 4: 3-isopropylmalate dehydratase small subunit, gene leuD (NMCC_1161), UniProt A9LZF9, EC 4.2.1.33
  (2R,3S)-3-isopropylmalate = (2S)-2-isopropylmalate [RHEA:32287]
  Function: Catalyzes the isomerization between 2-isopropylmalate and 3-isopropylmalate, via the formation of 2-isopropylmaleate.
  Evidence for the pathway: by sequence model
